LPS lipid A biosynthesis in Pseudomonas aeruginosa (strain UCBPP-PA14)

Class: Bacterial outer membrane biogenesis

Member: Bifunctional protein GlmU, gene glmU (PA14_73220), UniProt Q02DF6, EC 2.7.7.23, 2.3.1.157
  alpha-D-glucosamine 1-phosphate + acetyl-CoA = N-acetyl-alpha-D-glucosamine 1-phosphate + CoA + H(+) [RHEA:13725]
  N-acetyl-alpha-D-glucosamine 1-phosphate + UTP + H(+) = UDP-N-acetyl-alpha-D-glucosamine + diphosphate [RHEA:13509]
  Cofactors: Mg(2+)
  Location: Cytoplasm
  Function: Catalyzes the last two sequential reactions in the de novo biosynthetic pathway for UDP-N-acetylglucosamine (UDP-GlcNAc). The C-terminal domain catalyzes the transfer of acetyl group from acetyl coenzyme A to glucosamine-1-phosphate (GlcN-1-P) to produce N-acetylglucosamine-1-phosphate (GlcNAc-1-P), which is converted into UDP-GlcNAc by the transfer of uridine 5-monophosphate (from uridine 5-triphosphate), a reaction catalyzed by the N-terminal domain.
  Evidence for the pathway: by sequence model
Member: Lipid-A-disaccharide synthase, gene lpxB (PA14_17220), UniProt Q02RB5, EC 2.4.1.182
  a lipid X + a UDP-2-N,3-O-bis[(3R)-3-hydroxyacyl]-alpha-D-glucosamine = a lipid A disaccharide + UDP + H(+) [RHEA:67828]
  Evidence for the pathway: by sequence model
Member: UDP-3-O-acylglucosamine N-acyltransferase, gene lpxD (PA14_17180), UniProt Q02RB8, EC 2.3.1.191
  a UDP-3-O-[(3R)-3-hydroxyacyl]-alpha-D-glucosamine + a (3R)-hydroxyacyl-[ACP] = a UDP-2-N,3-O-bis[(3R)-3-hydroxyacyl]-alpha-D-glucosamine + holo-[ACP] + H(+) [RHEA:53836]
  Function: Catalyzes the N-acylation of UDP-3-O-acylglucosamine using 3-hydroxyacyl-ACP as the acyl donor. Is involved in the biosynthesis of lipid A, a phosphorylated glycolipid that anchors the lipopolysaccharide to the outer membrane of the cell.
  Evidence for the pathway: by sequence model
